Organism: Mus musculus
Source: PhosphoSitePlus regulatory sites

Modified sites with a known effect (1):
- T7 phosphorylation: _MATRRLtDAFLLLR | function: molecular association, regulation; intracellular localization | protein binding: VPS45A (disrupted) | note: regulates GLUT4 localization | PMID 37520260

Protein: Stx16 (syntaxin 16)
Protein type: Membrane protein, integral; Vesicle
UniProt: Q8BVI5
